TRPC3: innate immunity interactions
Curated in InnateDB. Organism: Homo sapiens.

TRPC3 interacts with Stat3 (physical association). pull down, epithelial cell, embryonic kidney cell line, PMID 24013128